Ortholog: UV-stimulated scaffold protein A
KEGG ortholog K23720
Symbol: UVSSA

## Pathways
  Nucleotide excision repair (map03420)

## Diseases
  UV-sensitive syndrome (H02131)

## Functional classification
  KEGG Orthology (KO) > Brite Hierarchies > Protein families: genetic information processing > DNA repair and recombination proteins
  DNA repair and recombination proteins > Eukaryotic type > SSBR (single strand breaks repair) > NER (nucleotide excision repair) > TCR (transcription coupled repair) factors > Other TCR factor

## Genes in model organisms
  Homo sapiens (human): UVSSA
  Mus musculus (house mouse): Uvssa
  Caenorhabditis elegans (nematode): uvs-1
  Arabidopsis thaliana (thale cress): AT3G61800
  Rattus norvegicus (rat): Uvssa
  Danio rerio (zebrafish): uvssa
  Oryza sativa japonica (Japanese rice): 4329068

## References
  Nakazawa Y et al. Mutations in UVSSA cause UV-sensitive syndrome and impair RNA polymerase IIo processing in transcription-coupled nucleotide-excision repair. Nat Genet 44:586-92 (2012) doi:10.1038/ng.2229
